Gnat1 (MGI:MGI:95778)
GO-CAM causal activity model. Organism: Mus musculus.

Annotated activities:
- Gnat1 has G-protein beta/gamma-subunit complex binding [direct assay: PMID 17881533]
- Gnat1 has GTPase activity [direct assay: PMID 17881533]
- Gnat1 acts causally upstream of or within visual perception [mutant phenotype: PMID 16603466]
- Gnat1 acts causally upstream of or within G protein-coupled receptor signaling pathway coupled to cGMP nucleotide second messenger [author statement supported by traceable reference: PMID 2708360]
- Gnat1 acts causally upstream of or within cell population proliferation [direct assay: PMID 14712229]
- Gnat1 acts causally upstream of or within detection of light stimulus involved in visual perception [mutant phenotype: PMID 18171936]
- Gnat1 acts causally upstream of or within eye photoreceptor cell development [mutant phenotype: PMID 16249514]
- Gnat1 acts causally upstream of or within G protein-coupled receptor signaling pathway [direct assay: PMID 14712229]
- Gnat1 acts causally upstream of or within phototransduction [mutant phenotype: PMID 15073279]
- Gnat1 acts causally upstream of or within cellular response to electrical stimulus (occurs in retina) [mutant phenotype: PMID 21052544]
- Gnat1 acts causally upstream of or within retina development in camera-type eye (results in development of retina) [mutant phenotype: PMID 21052544]
- Gnat1 acts causally upstream of or within sensory perception of umami taste [mutant phenotype: PMID 15342734]
- Gnat1 has protein binding; input Rho [physical interaction: PMID 17881533]
Other statements:
- Gnat1 (located in membrane) [author statement supported by traceable reference: PMID 3923359]
- Gnat1 (located in photoreceptor connecting cilium) [direct assay: PMID 17881533]
- Gnat1 (located in photoreceptor outer segment (part of photoreceptor cell)) [direct assay: PMID 20592197]
- Gnat1 (located in photoreceptor outer segment) [direct assay: PMID 18367617]
- Gnat1 (part of heterotrimeric G-protein complex) [sequence orthology: PMID 2708360]